Left side:
- ethanolamine [ethanolaminium(1+)]: CHEBI:57603; formula C2H8NO, charge 1; SMILES [NH3+]CCO
- L-glutamate [L-glutamate(1−)]: CHEBI:29985; formula C5H8NO4, charge -1; SMILES [NH3+][C@@H](CCC(=O)[O-])C(=O)[O-]
- ATP [ATP(4−)]: CHEBI:30616; formula C10H12N5O13P3, charge -4; SMILES Nc1ncnc2c1ncn2[C@@H]1O[C@H](COP(=O)([O-])OP(=O)([O-])OP(=O)([O-])[O-])[C@@H](O)[C@H]1O
Right side:
- gamma-L-glutamylethanolamide [γ-L-glutamylethanolamide zwitterion]: CHEBI:193054; formula C7H14N2O4, charge 0; SMILES [NH3+][C@@H](CCC(=O)NCCO)C(=O)[O-]
- ADP [ADP(3−)]: CHEBI:456216; formula C10H12N5O10P2, charge -3; SMILES Nc1ncnc2c1ncn2[C@@H]1O[C@H](COP(=O)([O-])OP(=O)([O-])[O-])[C@@H](O)[C@H]1O
- phosphate [hydrogenphosphate]: CHEBI:43474; formula HO4P, charge -2; SMILES O=P([O-])([O-])O
- H(+) [hydron]: CHEBI:15378; formula H, charge 1; SMILES [H+]
Reaction SMILES (left to right): [NH3+]CCO.[NH3+][C@@H](CCC(=O)[O-])C(=O)[O-].NC1=NC=NC2=C1N=CN2[C@@H]1O[C@H](COP(=O)([O-])OP(=O)([O-])OP(=O)([O-])[O-])[C@@H](O)[C@H]1O>>[NH3+][C@@H](CCC(=O)NCCO)C(=O)[O-].NC1=NC=NC2=C1N=CN2[C@@H]1O[C@H](COP(=O)([O-])OP(=O)([O-])[O-])[C@@H](O)[C@H]1O.O=P([O-])([O-])O.[H+]
Status: approved, chemically balanced.

Enzymes curated in Swiss-Prot (1 proteins, 1 organisms):
- Streptomyces coelicolor (strain ATCC BAA-471 / A3(2) / M145): glnA4, Gamma-glutamylethanolamide synthetase GlnA4 (O88070; physiological direction left-to-right; experimental; PMID:31113893)

Literature: PMID:31113893

These participants make up RHEA:73903: ethanolamine + L-glutamate + ATP = gamma-L-glutamylethanolamide + ADP + phosphate + H(+)
